Caption: Shared pathogenic role of sphingolipid metabolic dysregulation in β-thalassemia and sickle cell disease. Description: This schematic illustrates the convergent mechanisms of sphingolipid metabolism dysregulation in β-thalassemia and SCD, highlighting their shared pathway toward hemolytic complications and organ damage. The panel (A) (Core Pathology & Erythrocyte Membrane Alterations) demonstrates disease-specific initiating events: β-globin deficiency leading to ineffective erythropoiesis in β-thalassemia, and hemoglobin S polymerization causing chronic hemolysis in SCD (Lopes et al., 2022). Both conditions result in altered erythrocyte membrane composition with increased SM/PC ratio, reducing membrane fluidity and deformability (Lopes et al., 2022). The central panel (Oxidative Stress/Endothelial Activation) shows how chronic hemolysis and hemoglobin release lead to nitric oxide (NO) scavenging, oxidative stress, and endothelial activation (Risoluti et al., 2020). The panel (B) illustrates the critical pathological mechanism of vascular occlusion in SCD (Goreke et al., 2023). This schematic incorporates the following icons from Servier Medical Art: “Falciform-erythrocyte-2” and “erythrocyte-1” (CC-BY 3.0 Unported https://creativecommons.org/licenses/by/3.0/), adapted with modifications
Paper: Sphingolipid metabolism and hematologic disorders: current understanding and future directions. Zheshu Kuang, et al. Front Physiol. 2026 May 29;17(NA). PMC13259770, F9
Pathway figure: Shared pathogenic role of sphingolipid metabolic dysregulation in Beta-thalassemia and sickle cell disease
